HSPD1: pathway-derived functional interactions
Reactome functional interaction network. Organism: Homo sapiens.

HSPD1 is acted on by [activation] CD14.
HSPD1 is acted on by [expression control] EP300, MYC, PPARGC1A, STAT3, TAF1.
HSPD1 is functionally linked, without direction, to [same complex, shared input] CLPP, CLPX, LONP1, LY96, MYD88, TIRAP, TLR1, TLR2, TLR4.